Regulated entity: RUNX1
Type: protein
Organism: Homo sapiens
Identifier: Q01196
Protein name: Runt-related transcription factor 1

Curated causal relations that act on it:
- FLT3 (Receptor-type tyrosine-protein kinase FLT3) up-regulates the activity of RUNX1 (indirect).
  Evidence (PMID 28213513; Homo sapiens): Our finding that RUNX1 protein levels are dependent on FLT3-ITD signaling in AML cells and that, together, they synergize to generate AML. […]Our work demonstrated that Tyr phosphorylation within the ID region of RUNX1 is critical for its oncogenic potential,
- CBFB (Core-binding factor subunit beta) stabilizes RUNX1 by binding.
  Evidence (PMID 11179217; Mus musculus, 32D clone3 cell): The RUNX genes encode the α subunit of the transcription factor PEBP2/CBF. The β subunit consists of the non-RUNX protein PEBP2β. We found that RUNX1/AML1, which is essential for hematopoiesis, is continuously subjected to proteolytic degradation mediated by the ubiquitin–proteasome pathway. When PEBP2β is present, however, the ubiquitylation of RUNX1 is abrogated and this causes a dramatic inhibition of RUNX1 proteolysis.
  Evidence (PMID 11179217; Mus musculus): We observed previously that the RUNX proteins are susceptible to proteolytic degradation (Ogawa et al., 1993b). In this study, we show that the ubiquitin proteasome system is largely responsible for this degradation. We also show that when PEBP2β dimerizes with RUNX it inhibits the ubiquitylation of RUNX, which is necessary for the protein to be targeted for proteolysis by the proteasome.
- GATA1 (Erythroid transcription factor) up-regulates the activity of RUNX1 by binding.
  Evidence (PMID 17725493; Homo sapiens): We and others have previously shown that RUNX1 and GATA-1 physically interact and cooperate in the activation of megakaryocytic promoters such as alpha IIb integrin and glycoprotein Ibalpha. In particular, we will elaborate on recent data which suggest that GATA-1 targets RUNX1 for modification, in particular phosphorylation by cyclin-dependent kinases. Furthermore, targeting of RUNX1 by GATA-1 for phosphorylation may convert RUNX1 from a repressor to an activator. This is a potential mechanism of transcriptional cooperation and may be an essential step in megakaryocytic differentiation.
- KAT6A (Histone acetyltransferase KAT6A) up-regulates RUNX1 by binding; acting in KAT6A/KAT6B.
  Evidence (PMID 11742995; Homo sapiens): The activation domain of aml1 is required for its interaction with moz / moz activates aml1_mediated transcription
- KAT6A/KAT6B (complex: KAT6B, KAT6A) up-regulates RUNX1 by binding.
  Evidence (PMID 11742995; Homo sapiens, macrophage, leukemia cell, monocyte): The activation domain of aml1 is required for its interaction with moz / moz activates aml1_mediated transcription
- KMT2A (Histone-lysine N-methyltransferase 2A) stabilizes RUNX1 by binding.
  Evidence (PMID 23817177; Homo sapiens): RUNX1 wild-type protein first binds to the PU.1 URE region and recruits the MLL complex to open up part of the compact chromatin structure. The partially relaxed chromatin allows the binding of another RUNX1 at the PU.1 promoter region to further distort compact DNA structure. The relaxed form of chromatin facilitates the accumulation of transcription factors and cofactors to initiate transcriptional activity.
  Evidence (PMID 22012064; Homo sapiens, HEK-293T cell): Similar to CBFβ, we show that MLL binds to AML1 abrogating its proteasome-dependent degradation.Furthermore, we demonstrate that MLL binds to a region of AML1 (that is conserved in AML2 and AML3) and increases AML1 (AML2 and AML3) protein levels
- SWI/SNF complex (complex: ARID1A, ACTL6A, SMARCA4, SMARCB1, ARID2, ARID1B, SMARCC2, SMARCC1, SMARCE1, SMARCD1) up-regulates the activity of RUNX1 by binding.
  Evidence (PMID 20506188; Homo sapiens): Our findings indicate that RUNX1 interacts with the human SWI/SNF complex to control hematopoietic-specific gene expression.
- YAP/TAZ (protein family) up-regulates the activity of RUNX1 by binding.
  Evidence (PMID 25287865; Homo sapiens): The WW domains are essential for YAP-induced cell proliferation (261) and mediate binding of YAP/TAZ to PPxY motif-containing transcription factors such as RUNX, p73, and the cytoplasmic domain of ERBB4 or with the transcriptional cofactor WBP2
- CDK1 (Cyclin-dependent kinase 1) up-regulates the activity of RUNX1 by phosphorylation at Ser276 (VHPATPIsPGRASGM).
  Evidence (PMID 16046550; Homo sapiens; The effect has been demonstrated using Q01196-8.): Phosphorylation of ser-48, ser-303, and ser-424 by cyclin-dependent kinases (cdks) increases runx1 trans-activation activity without perturbing p300 interaction.
- CDK1 (Cyclin-dependent kinase 1) up-regulates RUNX1 by phosphorylation at Ser266 (QYLGSIAsPSVHPAT), Ser21 (TPPSTALsPGKMSEA), Ser249 (DTRQIQPsPPWSYDQ), Thr273 (SPSVHPAtPISPGRA), Ser397 (SMVGGERsPPRILPP); acting in CyclinB/CDK1.
  Evidence (PMID 16046550; Homo sapiens; The effect has been demonstrated using Q01196-8.): Phosphorylation of ser-48, ser-303, and ser-424 by cyclin-dependent kinases (cdks) increases runx1 trans-activation activity without perturbing p300 interaction.
  Evidence (PMID 21059642; Homo sapiens; The effect has been demonstrated using Q01196-8): Phosphorylation of runx1 on ser-303 by cdks leads its ubiquitin-mediated degradation during g2/m (19). We developed additional evidence that cdks phosphorylate ser-303 and found that ser-48 and ser-424 are also substrates of cdk1/cyclin b and cdk6/cyclin d3. Moreover, we demonstrated that phosphorylation of ser-48, ser-303, and ser-424 strengthens the ability of runx1 to activate transcription and to stimulate proliferation of the ba/f3 hematopoietic cell line (20).
  Evidence (PMID 16046550; Homo sapiens; The effect has been demonstrated using Q01196-8.): We have identified four phosphorylation sites on aml1c that are necessary for transcriptional activity of aml1c in k562 and 293t cells (27).4 mutation of these four sites (serine 276, serine 293, serine 303, and threonine 300) to alanine abolishes transcriptional activation, whereas mutation of these sites to aspartic acid (which mimics phosphorylation) results in a hyperactive protein.
- CDK2 (Cyclin-dependent kinase 2) up-regulates the activity of RUNX1 by phosphorylation at Ser249 (DTRQIQPsPPWSYDQ), Thr273 (SPSVHPAtPISPGRA), Ser276 (VHPATPIsPGRASGM), Ser266 (QYLGSIAsPSVHPAT).
  Evidence (PMID 16046550; Homo sapiens; The effect has been demonstrated using Q01196-8): We have identified four phosphorylation sites on aml1c that are necessary for transcriptional activity of aml1c in k562 and 293t cells (27).4 mutation of these four sites (serine 276, serine 293, serine 303, and threonine 300) to alanine abolishes transcriptional activation, whereas mutation of these sites to aspartic acid (which mimics phosphorylation) results in a hyperactive protein.
- CDK6 (Cyclin-dependent kinase 6) up-regulates RUNX1 by phosphorylation at Ser397 (SMVGGERsPPRILPP), Ser21 (TPPSTALsPGKMSEA), Ser266 (QYLGSIAsPSVHPAT), Thr273 (SPSVHPAtPISPGRA), Ser249 (DTRQIQPsPPWSYDQ).
  Evidence (PMID 21059642; Homo sapiens, HEK-293 cell; The effect has been demonstrated using Q01196-8): Phosphorylation of runx1 on ser-303 by cdks leads its ubiquitin-mediated degradation during g2/m (19). We developed additional evidence that cdks phosphorylate ser-303 and found that ser-48 and ser-424 are also substrates of cdk1/cyclin b and cdk6/cyclin d3. Moreover, we demonstrated that phosphorylation of ser-48, ser-303, and ser-424 strengthens the ability of runx1 to activate transcription and to stimulate proliferation of the ba/f3 hematopoietic cell line (20).
  Evidence (PMID 16046550; Homo sapiens, HEK-293T cell; The effect has been demonstrated using Q01196-8.): We have identified four phosphorylation sites on aml1c that are necessary for transcriptional activity of aml1c in k562 and 293t cells (27).4 mutation of these four sites (serine 276, serine 293, serine 303, and threonine 300) to alanine abolishes transcriptional activation, whereas mutation of these sites to aspartic acid (which mimics phosphorylation) results in a hyperactive protein.
- CDK6 (Cyclin-dependent kinase 6) up-regulates the activity of RUNX1 by phosphorylation at Ser276 (VHPATPIsPGRASGM).
  Evidence (PMID 21059642; Homo sapiens; The effect has been demonstrated using Q01196-8): Phosphorylation of runx1 on ser-303 by cdks leads its ubiquitin-mediated degradation during g2/m (19). We developed additional evidence that cdks phosphorylate ser-303 and found that ser-48 and ser-424 are also substrates of cdk1/cyclin b and cdk6/cyclin d3. Moreover, we demonstrated that phosphorylation of ser-48, ser-303, and ser-424 strengthens the ability of runx1 to activate transcription and to stimulate proliferation of the ba/f3 hematopoietic cell line (20).
  Evidence (PMID 16046550; Homo sapiens; The effect has been demonstrated using Q01196-8.): We have identified four phosphorylation sites on aml1c that are necessary for transcriptional activity of aml1c in k562 and 293t cells (27).4 mutation of these four sites (serine 276, serine 293, serine 303, and threonine 300) to alanine abolishes transcriptional activation, whereas mutation of these sites to aspartic acid (which mimics phosphorylation) results in a hyperactive protein.
- CyclinB/CDK1 (complex: CDK1, CCNB1) up-regulates RUNX1 by phosphorylation at Ser21 (TPPSTALsPGKMSEA), Ser397 (SMVGGERsPPRILPP).
  Evidence (PMID 21059642; Homo sapiens, HEK-293 cell; The effect has been demonstrated using Q01196-8): Phosphorylation of runx1 on ser-303 by cdks leads its ubiquitin-mediated degradation during g2/m (19). We developed additional evidence that cdks phosphorylate ser-303 and found that ser-48 and ser-424 are also substrates of cdk1/cyclin b and cdk6/cyclin d3. Moreover, we demonstrated that phosphorylation of ser-48, ser-303, and ser-424 strengthens the ability of runx1 to activate transcription and to stimulate proliferation of the ba/f3 hematopoietic cell line (20).
- CyclinD3/CDK6 (complex: CCND3, CDK6) up-regulates the activity of RUNX1 by phosphorylation at Ser21 (TPPSTALsPGKMSEA), Ser276 (VHPATPIsPGRASGM), Ser397 (SMVGGERsPPRILPP).
  Evidence (PMID 21059642; Homo sapiens; The effect has been demonstrated using Q01196-8): Phosphorylation of runx1 on ser-303 by cdks leads its ubiquitin-mediated degradation during g2/m (19). We developed additional evidence that cdks phosphorylate ser-303 and found that ser-48 and ser-424 are also substrates of cdk1/cyclin b and cdk6/cyclin d3. Moreover, we demonstrated that phosphorylation of ser-48, ser-303, and ser-424 strengthens the ability of runx1 to activate transcription and to stimulate proliferation of the ba/f3 hematopoietic cell line (20).
- ERK1/2 (protein family: MAPK3, MAPK1) up-regulates the activity of RUNX1 by phosphorylation at Ser276 (VHPATPIsPGRASGM).
  Evidence (PMID 16046550; Homo sapiens; The effect has been demonstrated using Q01196-8): We have identified four phosphorylation sites on aml1c that are necessary for transcriptional activity of aml1c in k562 and 293t cells (27).4 mutation of these four sites (serine 276, serine 293, serine 303, and threonine 300) to alanine abolishes transcriptional activation, whereas mutation of these sites to aspartic acid (which mimics phosphorylation) results in a hyperactive protein.
- ERK1/2 (protein family: MAPK3, MAPK1) up-regulates RUNX1 by phosphorylation at Thr273 (SPSVHPAtPISPGRA), Ser266 (QYLGSIAsPSVHPAT), Ser249 (DTRQIQPsPPWSYDQ).
  Evidence (PMID 16046550; Homo sapiens, HEK-293T cell; The effect has been demonstrated using Q01196-8): We have identified four phosphorylation sites on aml1c that are necessary for transcriptional activity of aml1c in k562 and 293t cells (27).4 mutation of these four sites (serine 276, serine 293, serine 303, and threonine 300) to alanine abolishes transcriptional activation, whereas mutation of these sites to aspartic acid (which mimics phosphorylation) results in a hyperactive protein.
- MAPK1 (Mitogen-activated protein kinase 1) up-regulates the activity of RUNX1 by phosphorylation at Ser276 (VHPATPIsPGRASGM), Ser249 (DTRQIQPsPPWSYDQ), Thr273 (SPSVHPAtPISPGRA), Ser266 (QYLGSIAsPSVHPAT).
  Evidence (PMID 16046550; Homo sapiens; The effect has been demonstrated using Q01196-8): We have identified four phosphorylation sites on AML1c that are necessary for transcriptional activity of AML1c in K562 and 293T cells (27).4 Mutation of these four sites (serine 276, serine 293, serine 303, and threonine 300) to alanine abolishes transcriptional activation, whereas mutation of these sites to aspartic acid (which mimics phosphorylation) results in a hyperactive protein. The presence of these mutations results in an increase in the amount of ubiquitinated AML1c in the matrix, and increases the half-life of this insoluble AML1c. One possible model to explain these observations is that phosphorylation might be necessary for the normal process of both proteasome degradation and transcriptional activation.
- PIM1 (Serine/threonine-protein kinase pim-1) up-regulates the activity of RUNX1 by phosphorylation.
  Evidence (PMID 16684349; Homo sapiens): Furthermore, catalytically active Pim-1 kinase was able to phosphorylate Runx1 and Runx3 proteins and enhance the transactivation activity of Runx1 in a dose-dependent fashion. Pim-1 potentiates transcriptional activity of the RUNX1 transcription factor.
- SRC (Proto-oncogene tyrosine-protein kinase Src) up-regulates the activity of RUNX1 by phosphorylation.
  Evidence (PMID 26598521; Homo sapiens): Src phosphorylates Runx1 on one central and four C-terminal tyrosines. We find that activated Src synergizes with Runx1 to activate a Runx1 luciferase reporter.
- ARID5B (AT-rich interactive domain-containing protein 5B) increases the expression of RUNX1 by transcriptional regulation (indirect).
  Evidence (PMID 29326336; Homo sapiens): We also observed that ARID5B regulates the expression of four major components of the TAL1 complex (namely, TAL1,GATA3, RUNX1, and MYB) in Jurkat cells. Knockdown of ARID5B resulted in reductions of the H3K27ac signals at those enhancer loci (Supplemental Fig. S6E–H) and down-regulation of all four factors at the mRNA (Fig. 6E) and protein levels (Fig. 6F).
- NUP98-HOXA9 (fusion protein) increases the expression of RUNX1 by transcriptional regulation (indirect).
  Evidence (PMID 17442773; Homo sapiens): Over 102 cytoplasmic mRNAs were significantly altered in K562 myeloid leukemic cells transduced with NUP98‐HOXA9, 92 being increased and only 10 decreased. Runx1 is also upregulated in the NUP98‐HOXA9 transcriptosome and is a critical regulator of hematopoietic development and a frequent target for chromosomal translocation in leukemia
- CBFbeta-MYH11 (fusion protein) down-regulates the activity of RUNX1 by binding.
  Evidence (PMID 29958106; Homo sapiens): The genes encoding CBFβ and RUNX1 are frequent targets of mutations in hematologic malignancies. The chromosome inversion inv(16)(p13;q22), found in 8% of acute myeloid leukemia (AML) cases, fuses the CBFB and MYH11 genes to produce the leukemic oncoprotein CBFβ-SMMHC. This fusion protein has higher affinity and altered stoichiometry for RUNX1 relative to the native CBFβ (Cao et al., 1997; Lukasik et al., 2002). During development, CBFβ-SMMHC expression blocks definitive hematopoiesis and embryos die at mid-gestation (Castilla et al., 1996), a similar phenotype to that of Runx1- and Cbfb-knock out embryos (Wang et al., 1996a; Wang et al., 1996b), indicating that CBFβ-SMMHC has a dominant negative effect on RUNX function.
- DPF2 (Zinc finger protein ubi-d4) down-regulates the activity of RUNX1 by binding.
  Evidence (PMID 24332853; Homo sapiens): The interaction between RUNX1 and DPF2 is dependent on the RUNX1 methylation status
- MECOM (Histone-lysine N-methyltransferase MECOM) down-regulates the activity of RUNX1 by binding.
  Evidence (PMID 17575132; Mus musculus): The results that we present here support this model and show that EVI1 interacts with and inhibits RUNX1. As for GATA1, EVI1 seems to repress RUNX1 function by interacting specifically with its DNA-binding domain Runt, leading to destabilization and dissolution of the DNA-RUNX1 complex.
- CARM1 (Histone-arginine methyltransferase CARM1) down-regulates the activity of RUNX1 by methylation at Arg223 (PAPTPNPrASLNHST).
  Evidence (PMID 24332853; Homo sapiens, hematopoietic stem cell): We have found that PRMT4 is highly expressed in HSPCs, where it functions as an inhibitor of myeloid differentiation (Figure 7G). In these cells, PRMT4 methylates RUNX1 at R223, promoting the assembly of a DPF2-containing transcriptional co-repressive complex, and repressing transcription at the miR-223 locus.
- CDK1 (Cyclin-dependent kinase 1) destabilizes RUNX1 by phosphorylation at Ser276 (VHPATPIsPGRASGM).
  Evidence (PMID 17015473; Homo sapiens; The effect has been demonstrated using Q01196-8.): Aml1/runx1 phosphorylation by cyclin-dependent kinases regulates the degradation of aml1/runx1 by the anaphase-promoting complex.
- CDK2 (Cyclin-dependent kinase 2) down-regulates the activity of RUNX1 by phosphorylation at Ser276 (VHPATPIsPGRASGM); acting in CyclinA2/CDK2.
  Evidence (PMID 17015473; Homo sapiens; The effect has been demonstrated using Q01196-8): Previous studies have shown that phosphorylation of aml1, particularly at serines 276 and 303, affects its transcriptional activation. Here, we report that phosphorylation of aml1 serines 276 and 303 can be blocked in vivo by inhibitors of the cyclin-dependent kinases (cdks) cdk1 and cdk2. Furthermore, these residues can be phosphorylated in vitro by purified cdk1/cyclin b and cdk2/cyclin a.
- CyclinA2/CDK2 (complex: CCNA2, CDK2) down-regulates the activity of RUNX1 by phosphorylation at Ser276 (VHPATPIsPGRASGM).
  Evidence (PMID 17015473; Homo sapiens; The effect has been demonstrated using Q01196-8): Previous studies have shown that phosphorylation of aml1, particularly at serines 276 and 303, affects its transcriptional activation. Here, we report that phosphorylation of aml1 serines 276 and 303 can be blocked in vivo by inhibitors of the cyclin-dependent kinases (cdks) cdk1 and cdk2. Furthermore, these residues can be phosphorylated in vitro by purified cdk1/cyclin b and cdk2/cyclin a.
- MAPK1 (Mitogen-activated protein kinase 1) destabilizes RUNX1 by phosphorylation at Ser276 (VHPATPIsPGRASGM), Ser266 (QYLGSIAsPSVHPAT), Ser249 (DTRQIQPsPPWSYDQ), Thr273 (SPSVHPAtPISPGRA).
  Evidence (PMID 16046550; Homo sapiens, HEK-293T cell): We have identified four phosphorylation sites on AML1c that are necessary for transcriptional activity of AML1c in K562 and 293T cells (27).4 Mutation of these four sites (serine 276, serine 293, serine 303, and threonine 300) to alanine abolishes transcriptional activation, whereas mutation of these sites to aspartic acid (which mimics phosphorylation) results in a hyperactive protein. The presence of these mutations results in an increase in the amount of ubiquitinated AML1c in the matrix, and increases the half-life of this insoluble AML1c. One possible model to explain these observations is that phosphorylation might be necessary for the normal process of both proteasome degradation and transcriptional activation.
- RAD21 (Double-strand-break repair protein rad21 homolog) down-regulates the activity of RUNX1 by relocalization.
  Evidence (PMID 26607380; Homo sapiens, acute myeloid leukemia cell): Large-scale AML genome re-sequencing efforts have identified novel recurrently mutated genes, including the members of the cohesin complex (RAD21, SMC3, SMC1A, and STAG2), implicated in the pathogenesis of this disease.Using ATAC-seq, we determined that mutant cohesin lead to a state of elevated chromatin accessibility and higher predicted binding at transcription factor binding sites for ERG, GATA2, and RUNX1. Moreover, using ChIP-Seq, we formally demonstrated increased binding of GATA2 and RUNX1 to these sites. Finally, we demonstrated that knockdown of these three TFs in human HSPC can revert the differentiation block induced by mutant cohesin. These results support a model in which mutant cohesin impairs hematopoietic differentiation and enforces stem cell programs through the modulation of ERG, GATA2, and RUNX1 chromatin accessibility, expression, and activity.
- MLL Fusion (fusion protein) represses the expression of RUNX1 by transcriptional regulation (indirect).
  Evidence (PMID 24449215; Homo sapiens): However, the functional consequence of MLL fusions on RUNX1/CBFβ activity has not been fully understood. In this report, we show that MLL fusion proteins and the N-terminal MLL portion of MLL fusions downregulate RUNX1 and CBFβ protein expression via the MLL CXXC domain and flanking regions.
- MLL-AF4 (fusion protein) represses the expression of RUNX1 by transcriptional regulation (indirect).
  Evidence (PMID 24449215; Homo sapiens): However, the functional consequence of MLL fusions on RUNX1/CBFβ activity has not been fully understood. In this report, we show that MLL fusion proteins and the N-terminal MLL portion of MLL fusions downregulate RUNX1 and CBFβ protein expression via the MLL CXXC domain and flanking regions.
  Evidence (PMID 24449215; Homo sapiens): However, the functional consequence of MLL fusions on RUNX1/CBFβ activity has not been fully understood. In this report, we show that MLL fusion proteins and the N-terminal MLL portion of MLL fusions downregulate RUNX1 and CBFβ protein expression via the MLL CXXC domain and flanking regions. We found that MLL-BP and the 3 MLL fusion proteins all decreased RUNX1 levels, and MLL-eleven nineteen leukemia (ENL) caused a greater decrease in RUNX1 compared with MLL-AF9 and MLL-AF4 fusion proteins.
- MLL-AF9 (fusion protein) represses the expression of RUNX1 by transcriptional regulation (indirect).
  Evidence (PMID 24449215; Homo sapiens): However, the functional consequence of MLL fusions on RUNX1/CBFβ activity has not been fully understood. In this report, we show that MLL fusion proteins and the N-terminal MLL portion of MLL fusions downregulate RUNX1 and CBFβ protein expression via the MLL CXXC domain and flanking regions.
  Evidence (PMID 24449215; Homo sapiens): However, the functional consequence of MLL fusions on RUNX1/CBFβ activity has not been fully understood. In this report, we show that MLL fusion proteins and the N-terminal MLL portion of MLL fusions downregulate RUNX1 and CBFβ protein expression via the MLL CXXC domain and flanking regions. We found that MLL-BP and the 3 MLL fusion proteins all decreased RUNX1 levels, and MLL-eleven nineteen leukemia (ENL) caused a greater decrease in RUNX1 compared with MLL-AF9 and MLL-AF4 fusion proteins.
- MLL-ENL (fusion protein) represses the expression of RUNX1 by transcriptional regulation (indirect).
  Evidence (PMID 24449215; Homo sapiens): However, the functional consequence of MLL fusions on RUNX1/CBFβ activity has not been fully understood. In this report, we show that MLL fusion proteins and the N-terminal MLL portion of MLL fusions downregulate RUNX1 and CBFβ protein expression via the MLL CXXC domain and flanking regions.
  Evidence (PMID 24449215; Homo sapiens): However, the functional consequence of MLL fusions on RUNX1/CBFβ activity has not been fully understood. In this report, we show that MLL fusion proteins and the N-terminal MLL portion of MLL fusions downregulate RUNX1 and CBFβ protein expression via the MLL CXXC domain and flanking regions. We found that MLL-BP and the 3 MLL fusion proteins all decreased RUNX1 levels, and MLL-eleven nineteen leukemia (ENL) caused a greater decrease in RUNX1 compared with MLL-AF9 and MLL-AF4 fusion proteins.
- RAD21 (Double-strand-break repair protein rad21 homolog) represses the expression of RUNX1 by transcriptional regulation.
  Evidence (PMID 24321385; Homo sapiens): We observed that depletion of RAD21 (but not CTCF) enhanced RUNX1 transcription in human HL-60 myelocytic leukemia cells